Interaction Between PEDV and Its Hosts: A Closer Look at the ORF3 Accessory Protein
Interaction Between PEDV and Its Hosts: A Closer Look at the ORF3 Accessory Protein. Yuparat Jantraphakorn, et al. Front Vet Sci. 2021;8:744276. PMC8461092, F2

PEDV ORF3 and host protein interaction. (A) ORF3 protein interacts with VPS36 leading to ORF3 degradation via proteasomal degradation pathway. (B) PEDV ORF3 induces the expression level of GRP78 and activates the PERK-eIF2α signaling pathway resulting in enhancing cell autophagy. (C) ORF3 inhibits NF-κB promoter activity and down-regulates IL-8 and TNF-α mRNA expression while (D) induces NF-κB promoter activity and reduces IFN-β production in the binding with an overexpressed-IKBKB. (E) ORF3 suppresses phosphorylation and nuclear translocation of NF-κB, resulting in reduced proinflammatory cytokines IL-6 and IL-8.

Candidate Homo sapiens genes, from OCR of the figure and alias matching: EIF2A, TNF, VPS36
